MNXR187424: reaction in the MetaNetX namespace

Reaction: marneral (MNXM5216) + Reduced flavin (MNXM728242) + O2 (MNXM735438) = Flavin (MNXM729101) + 23-hydroxymarneral (MNXM819058) + H2O (WATER)
Not balanced or not checked.
Compounds:
- marneral (MNXM5216; chebi:63465), C30H50O, charge 0, SMILES CC(C)=CCC/C(C)=C/CC/C(C)=C/CC[C@]1(C)[C@H](C)CCC(=C(C)C)[C@H]1CCC=O
- Reduced flavin (MNXM728242; seedM:cpd21035), C12H11N4O2*, charge 0, SMILES [*]N1C2=CC(C)=C(C)C=C2NC2C(=O)NC(=O)N=C21
- O2 (MNXM735438; chebi:15379), O2, charge 0, SMILES O=O
- Flavin (MNXM729101; seedM:cpd11630), C12H9N4O2*, charge 0, SMILES [*]N1C2=CC(C)=C(C)C=C2N=C2C(=O)NC(=O)N=C21
- 23-hydroxymarneral (MNXM819058; metacycM:CPD-21325), C30H50O2, charge 0, SMILES CC(C)=CCC/C(C)=C/CC/C(C)=C/CC[C@]1(C)[C@H](C)CC/C(=C(\C)CO)[C@H]1CCC=O
- H2O (WATER; mnx:WATER), H2O, charge 0, SMILES [H]O[H]

The same reaction in each source database:
- ModelSEED rxn47408: O2 + Reduced flavin + Marneral = H2O + H+ + Flavin + 23-hydroxymarneral
